Reaction: glutathione disulfide (MNXM1371191) + toluquinol (MNXM149207) = glutathione (MNXM490899) + 6-(glutathion-S-yl)-2-methylhydroquinone (MNXM98439)
Mass and charge balanced.
Compounds:
- glutathione disulfide (MNXM1371191; chebi:58297), C20H30N6O12S2, charge -2, SMILES [NH3+][C@@H](CCC(=O)N[C@@H](CSSC[C@H](NC(=O)CC[C@H]([NH3+])C(=O)[O-])C(=O)NCC(=O)[O-])C(=O)NCC(=O)[O-])C(=O)[O-]
- toluquinol (MNXM149207; chebi:133842), C7H8O2, charge 0, SMILES CC1=C(O)C=CC(O)=C1
- glutathione (MNXM490899; chebi:57925), C10H16N3O6S, charge -1, SMILES [NH3+][C@@H](CCC(=O)N[C@@H](CS)C(=O)NCC(=O)[O-])C(=O)[O-]
- 6-(glutathion-S-yl)-2-methylhydroquinone (MNXM98439; metacycM:CPD0-2511), C17H22N3O8S, charge -1, SMILES CC1=C(O)C(SC[C@H](NC(=O)CC[C@H]([NH3+])C(=O)[O-])C(=O)NCC(=O)[O-])=CC(O)=C1

The same reaction in each source database:
- MetaCyc: 6-(glutathion-S-yl)-2-methylhydroquinone + glutathione => toluquinol + glutathione disulfide

Names: glutathionyl-hydroquinone reductase
EC numbers: 1.8.5.7 (glutathionyl-hydroquinone reductase)
Source identifiers: MetaCyc RXN0-7010
MetaNetX MNXR123364
